1-(9Z-octadecenoyl)-2-(9Z,12Z-octadecadienoyl)-sn-glycero-3-phospho-(1'-myo-inositol) (cpd25177) in ModelSEED biochemistry

formula C45H80O13P, charge -1, mass 860.0; SMILES CCCCC/C=C\C/C=C\CCCCCCCC(=O)O[C@H](COC(=O)CCCCCCC/C=C\CCCCCCCC)COP(=O)([O-])O[C@@H]1[C@H](O)[C@H](O)[C@@H](O)[C@H](O)[C@H]1O; InChIKey MXJMOLQIXMJUEL-QBFAROQJSA-M

Synonyms: 1-18:1-2-18:2-phosphatidylinositol; 18:1-18:2-PI

MetaCyc CPD-8327

Formed in:
- H2O [inside] + ATP [inside] + 1-(9Z-octadecenoyl)-2-(9Z,12Z-octadecadienoyl)-sn-glycero-3-phospho-(1'-myo-inositol) [inside] => ADP [inside] + Phosphate [inside] + H+ [inside] + 1-(9Z-octadecenoyl)-2-(9Z,12Z-octadecadienoyl)-sn-glycero-3-phospho-(1'-myo-inositol) [outside] (rxn18264, EC 3.6.3.1)